# SHMT1+SLC6A9
Organism: Homo sapiens

Receptors in cell-cell communication lists:
- GLRA1+GLRB: listed by OmniPath ligrecextra; PMID 9131721
- GLRA2 (Glycine receptor subunit alpha-2): listed by OmniPath ligrecextra